CD1D (Homo sapiens): relations recorded in Comparative Toxicogenomics Database
This database curates links between chemicals and genes. Its gene-to-gene pairs are inferred by rule, often only because both genes are linked to the same chemical, so the cited papers may not show a direct effect.

CD1D has its state changed by ALDH1A1 [PMID 17392484, 27793605]; ALDH1A2 [PMID 10862743, 12547725, 16166285, 16368932, 16818722, 16982809 and 4 more]; ALDH1A3 [PMID 16207763, 16836633, 17392484, 17473173, 17526768, 18831967 and 1 more]; CYP26A1 [PMID 17392484, 18059332]; CYP26B1 [PMID 17392484, 29379198]; HCAR2 [PMID 16386710, 17392484]; HCAR3 [PMID 16386710, 17392484]; HMOX1 [PMID 17392484, 21660147]; PPARG [PMID 17392484]; PTGDS [PMID 16386710, 17392484]; PTGS1 [PMID 16386710, 17392484]; RDH10 [PMID 16982809, 17392484]; SDR16C5 [PMID 17392484, 27793605].
CD1D is affected by 17beta-estradiol [PMID 20106945]; 2,2',4,4',5,5'-hexachlorobiphenyl [PMID 23146750]; 2,2',4,4'-Tetrabromodiphenyl ether [PMID 23146750]; 4,4'-sulfonyldiphenol [PMID 31601247]; 4-\{[(5,5,8,8-tetramethyl-5,6,7,8-tetrahydronaphthalen-2-yl)carbonyl]amino\}benzoic acid [PMID 16982809, 17392484]; Arsenic Trioxide [PMID 15761015]; CGP 52608 [PMID 28238834]; Diallyl sulfide [PMID 36758788]; N(alpha)-methyl-L-tryptophan [PMID 31054353]; Ro 41-5253 [PMID 17392484]; Rosiglitazone [PMID 16982809]; S-(1,2-dichlorovinyl)-L-cysteine [PMID 35811015]; actinomycin D [PMID 17392484]; adapalene [PMID 17518990]; aflatoxin B1 [PMID 27153756]; all-trans-retinoic acid [PMID 16054129, 17392484, 33167477]; amphotericin B [PMID 28534445]; benzo[a]pyrene [PMID 22316170, 27901495, 32234424]; bisphenol A [PMID 31601247]; carbamazepine [PMID 25979313]; cyclosporin A [PMID 20106945]; diallyl disulfide [PMID 36758788]; lipopolysaccharide [PMID 35811015]; methotrexate [PMID 17400583]; nickel atom [PMID 24768652, 25583101].
CD1D is affected by paracetamol [PMID 29067470]; silicon dioxide [PMID 23806026]; sodium arsenite [PMID 28595984, 34032870]; trichostatin A [PMID 24935251]; valproic acid [PMID 24935251, 29154799].
CD1D is in a complex with RARA; RARG; RORA; RXRA.